Organism: Mus musculus
Assembly: Heterodimer

Components:
- Mcl1 (Induced myeloid leukemia cell differentiation protein Mcl-1 homolog, UniProt P97287), 1 copy
- Pmaip1 (Phorbol-12-myristate-13-acetate-induced protein 1, UniProt Q9JM54), 1 copy

PDB structures: 2rod
Evidence: physical interaction evidence used in manual assertion (ECO:0000353); wwpdb:2jm6
References: PMID 25618543, PMID 14634621, PMID 18589438, PMID 17389404

Complex: MCL1:PMAIP1 complex
Complex Portal accession: CPX-305
Also called: MCL1:NOXA complex

Pro-apoptotic complex. BH3 domain-containing PMAIP1 interacts with and inhibits anti-apoptotic MCL-1.

Properties: Pmaip1 forms well-ordered alpha-helices that pack in a hydrophobic groove formed in part by the BH1-BH3 domains and residues located on alpha-helices of Mcl1.

Gene Ontology: Bcl-2 family protein complex (GO:0097136); positive regulation of apoptotic process (GO:0043065)